Cis-Prenyl-tRNAs (cpd26728) in ModelSEED biochemistry

formula C15H19N5O11P2R2, charge -2; SMILES *OP(=O)([O-])OC[C@H]1O[C@@H](n2cnc3c(NC/C=C(/C)CO)ncnc32)[C@H](O)[C@@H]1OP(=O)([O-])O*

Synonyms: cis-hydroxy-prenyl-tRNA

MetaCyc Cis-Prenyl-tRNAs

Formed in:
- tRNA-Containing-6Isopentenyladenosine <=> Cis-Prenyl-tRNAs (rxn23958)
- O2 + Donor-H2 + N-6-isopentyl adenosine-37 tRNA <=> H2O + Acceptor + Cis-Prenyl-tRNAs (rxn46037)
Consumed in:
- Cis-Prenyl-tRNAs <=> cis-Zeatin riboside monophosphate (rxn23959)